Follicle-stimulating hormone receptor bound to G protein complex

Organism: Homo sapiens
Cofactors: Guanosine diphosphate

Subunits
Follicle-stimulating hormone receptor (FSHR, UniProt P23945). Receptor for follicle-stimulating hormone. The activity of this receptor is mediated by G proteins which activate adenylate cyclase
Guanine nucleotide-binding protein G(s) subunit alpha isoforms short (GNAS, UniProt P63092). Guanine nucleotide-binding proteins (G proteins) are involved as modulators or transducers in various transmembrane signaling systems. The G(s) protein is involved in hormonal regulation of adenylate cyclase:it activates the cyclase in response to beta-adrenergic stimuli
Guanine nucleotide-binding protein G(I)/G(S)/G(T) subunit beta-1 (GNB1, UniProt P62873). Guanine nucleotide-binding proteins (G proteins) are involved as a modulator or transducer in various transmembrane signaling systems. The beta and gamma chains are required for the GTPase activity, for replacement of GDP by GTP, and for G protein-effector interaction.
Guanine nucleotide-binding protein G(I)/G(S)/G(O) subunit gamma-12 (GNG12, UniProt Q9UBI6). Guanine nucleotide-binding proteins (G proteins) are involved as a modulator or transducer in various transmembrane signaling systems. The beta and gamma chains are required for the GTPase activity, for replacement of GDP by GTP, and for G protein- effector interaction

Reactions it takes part in
Follicle-stimulating hormone receptor bound to G protein complex + Guanosine triphosphate => Guanine nucleotide-binding protein gamma-beta + Guanine nucleotide-binding protein alpha + Follicle-stimulating hormone receptor + Guanosine diphosphate